2-Lysophosphatidylcholines (cpd21879) in ModelSEED biochemistry

formula C9H19NO7PR, charge 0; SMILES *C(=O)OC[C@@H](O)COP(=O)([O-])OCC[N+](C)(C)C

Synonyms: 1-Acyl-sn-glycero-3-phosphocholines; 1-acylglycerophosphocholine; 2-lysolecithin; a 1-acyl-2-lyso-sn-glycero-3-phosphocholine; a 1-acyl-sn-glycero-3-phosphocholine; a 1-acyl-sn-glycerol-3-phosphocholine; a 1-acylglycero-3-phosphocholine; a 2-lysophosphatidylcholine

MetaCyc 1-Acyl-sn-glycero-3-phosphocholines, 2-Lysophosphatidylcholines

Formed in:
- Lecithin + Sterols <=> 2-Lysophosphatidylcholines + Steryl-Esters (rxn17473, EC 2.3.1.43)
- Lecithin + DOLICHOL <=> 2-Lysophosphatidylcholines + ACYLDOLICHOL (rxn17486, EC 2.3.1.83)
- 2-Acylglycero-Phosphocholines <=> 2-Lysophosphatidylcholines (rxn20062, EC 5.4.1.1)
- H2O + Lecithin <=> 2-Lysophosphatidylcholines + Fatty-Acids (rxn20588, EC 3.1.1.4)
- H2O + Lecithin <=> Linolenate + 2-Lysophosphatidylcholines (rxn23708, EC 3.1.1.4)
- 1,2-Diacyl-sn-glycerol + Lecithin <=> 2-Lysophosphatidylcholines + Triacylglycerols (rxn23718, EC 2.3.1.158)
- Glycerophosphocholine + ACYL-COA <=> CoA + 2-Lysophosphatidylcholines (rxn41917)
- Lecithin + DOLICHOL <=> 2-Lysophosphatidylcholines (rxn45280, EC 2.3.1.83)
Consumed in:
- 2-Lysophosphatidylcholines + ACYL-COA <=> CoA + Lecithin (rxn17471, EC 2.3.1.23)
- 2-Lysophosphatidylcholines + 12-hydroxy-9-octadecenoyl-CoA <=> CoA + 1-ACYL-2-S-12-HYDROXYOLEOYL-SN-GLYCE (rxn40704, EC 2.3.1.23)
- H2O + 2-Lysophosphatidylcholines <=> Glycerophosphocholine + Carboxylates (rxn43929)